Category: Deafness
Organism: Homo sapiens
Source: DisGeNet, disease

Members (18):
AK2, BDNF, CACNA1D, CLDN14, ESPN, GJB2, GJB3, JAG1, MITF, OTOF, PAX3, PCDH15, PJVK, POLD1, SERAC1, SLC26A5, SMAD4, TMTC2